MNXR167296: reaction in the MetaNetX namespace

Reaction: 1-(9Z-octadecenoyl)-sn-glycero-3-phospho-L-serine (MNXM32944) + (9Z,12Z)-octadecadienoyl-CoA (MNXM735506) = CoA (MNXM727276) + 1-(9Z-octadecenoyl)-2-(9Z,12Z-octadienoyl)-sn-glycero-3-phospho-L-serine (MNXM78802)
Mass and charge balanced.
Compounds:
- 1-(9Z-octadecenoyl)-sn-glycero-3-phospho-L-serine (MNXM32944; chebi:74617), C24H45NO9P, charge -1, SMILES CCCCCCCC/C=C\CCCCCCCC(=O)OC[C@@H](O)COP(=O)([O-])OC[C@H]([NH3+])C(=O)[O-]
- (9Z,12Z)-octadecadienoyl-CoA (MNXM735506; chebi:57383), C39H62N7O17P3S, charge -4, SMILES CCCCC/C=C\C/C=C\CCCCCCCC(=O)SCCNC(=O)CCNC(=O)[C@H](O)C(C)(C)COP(=O)([O-])OP(=O)([O-])OC[C@H]1O[C@@H](N2C=NC3=C2N=CN=C3N)[C@H](O)[C@@H]1OP(=O)([O-])[O-]
- CoA (MNXM727276; chebi:57287), C21H32N7O16P3S, charge -4, SMILES CC(C)(COP(=O)([O-])OP(=O)([O-])OC[C@H]1O[C@@H](N2C=NC3=C2N=CN=C3N)[C@H](O)[C@@H]1OP(=O)([O-])[O-])[C@@H](O)C(=O)NCCC(=O)NCCS
- 1-(9Z-octadecenoyl)-2-(9Z,12Z-octadienoyl)-sn-glycero-3-phospho-L-serine (MNXM78802; chebi:74892), C42H75NO10P, charge -1, SMILES CCCCC/C=C\C/C=C\CCCCCCCC(=O)O[C@H](COC(=O)CCCCCCC/C=C\CCCCCCCC)COP(=O)([O-])OC[C@H]([NH3+])C(=O)[O-]

The same reaction in each source database:
- Rhea 37375: 1-(9Z-octadecenoyl)-sn-glycero-3-phospho-L-serine + (9Z,12Z)-octadecadienoyl-CoA = 1-(9Z-octadecenoyl)-2-(9Z,12Z-octadienoyl)-sn-glycero-3-phospho-L-serine + CoA
